fusaridione A biosynthesis (MetaCyc pathway; reactions matched in BKMS-react)

1. S-adenosyl-L-methionine + acetyl-CoA + malonyl-CoA + soluble [acyl-carrier protein] + NADPH + H+ = (5E,7E,9E,11E,13E)-3,7,11,13-tetramethylpentadeca-5,7,9,11,13-pentaene-2,4-dioyl-[acp] + coenzyme A + S-adenosyl-L-homocysteine + CO2 + NADP+ + H2O
   enzyme:  (EC 2.3.1)
   note: natural substrates, generic, protein
   ids: MetaCyc RXN-16698
2. (5E,7E,9E,11E,13E)-3,7,11,13-tetramethylpentadeca-5,7,9,11,13-pentaene-2,4-dioyl-[acp] + L-tyrosine + ATP = fusaridione A + soluble [acyl-carrier protein] + AMP + diphosphate + H+
   enzyme:  (EC 6.3.2)
   note: natural substrates, generic, protein
   ids: MetaCyc RXN-16699
3. fusaridione A + H2O = fusaridione A (open ring)
   enzyme: no enzyme assigned
   note: natural substrates
   ids: MetaCyc RXN-16700
Gene names in square brackets are Swiss-Prot proteins with that EC number.